Ortholog: GRB2-associated and regulator of MAPK protein
KEGG ortholog K29161
Symbol: GAREM
